aspartyl-glutamyl-valyl-aspartal
Mus musculus, Comparative Toxicogenomics Database, MeSH C108637

Interactions in context:
- aspartyl-glutamyl-valyl-aspartal inhibits the reaction [9,10-Dimethyl-1,2-benzanthracene results in increased cleavage of CASP3 protein] (PMID 35908932)
- aspartyl-glutamyl-valyl-aspartal inhibits the reaction [Arsenic Trioxide results in increased cleavage of and results in increased activity of CASP3 protein] (PMID 21565247)
- aspartyl-glutamyl-valyl-aspartal inhibits the reaction [Dexamethasone results in increased activity of CASP3 protein] (PMID 14718643)
- aspartyl-glutamyl-valyl-aspartal inhibits the reaction [diphenylarsinic acid results in increased cleavage of GCLC protein] (PMID 17628625)
